Automatic matches of the figure's words to Homo sapiens gene names (unchecked): LMTK2, GSK3B, SMAD2

Caption: Potential LMTK2-related neurodegenerative mechanisms in Alzheimer’s disease. In healthy cells, CDK5/p35 phosphorylates and activates LMTK2. Activated LMTK2 inactivates PP1C by phosphorylating it which leads to increased inhibitory phosphorylation of GSK3β. In physiological conditions, (A) CDK5/p35 and GSK3β phosphorylates tau. (B) GSK3β also phosphorylates KLC2 to regulate kinesin-1 based transport while (C) PP1C inhibits pro-apoptotic factor Bim. Alzheimer’s disease related neuronal stress (e.g. β-amyloid, ROS etc.) induces calpain mediated cleavage of the CDK5 activator subunit p35 into p25 and p10. p25 prolongs CDK5 activity. Whether CDK5/p25 can activate LMTK2 in the same way as CDK5/p35 is not known. This and neuronal stress related reduced LMTK2 expression lead to blocked LMTK2 phosphorylation pathway. Disrupted LMTK2 phosphorylation pathway causes PP1C dephosphorylation and activation which in turn activates GSK3β by removing its inhibitory serine-9 phosphorylation. (A’) Overactivated GSK3β and CDK5/p25 abnormally hyperphosphorylate tau. Abnormal tau hyperphosphorylation disrupts tau function and microtubule network, affects axonal transport, and forms neurofibrillary tangles. (B′) Overactivated GSK3β phosphorylates KLC2 resulting in cargo release and disrupted Smad2 transport, and signalling. (C′) Overactivated GSK3β supresses anti-apoptotic Bcl-2 and increases the pro-apoptotic Bim levels, and signalling. Activated PP1 inhibits Bim however, it cannot counterbalance GSK3β mediated Bim activation and apoptosis. [Colour codes: Green symbols are functionally active, red symbols are inactive enzymes. Note that thickness of arrows and colour shades reflect activity levels where thin arrows/light colours represent low activity, and thick arrows/dark colours high activity. Abbreviations: Bcl-2 = B-cell lymphoma-2; Bim = Bcl-2-interacting mediator of cell death; CDK5 = cyclin-dependent kinase-5; GSK3β = glycogen synthase kinase-3β; KLC2 = kinesin-1 light chain 2; LMTK2 = lemur tyrosine kinase 2; PP1C = catalytic subunit of protein phosphatase-1; ROS = reactive oxygen species]
Paper: Biological function of Lemur tyrosine kinase 2 (LMTK2): implications in neurodegeneration. János Bencze, et al. Mol Brain. 2018;11:20. PMC5891947, F1
Pathway figure: Potential LMTK2-related neurodegenerative mechanisms in Alzheimer’s disease
